Pathway figure: Networking of the PI3K/Akt/mTOR signaling pathway
Paper: The PI3K/Akt/mTOR pathway in ovarian cancer: therapeutic opportunities and challenges. Bianca Cheaib, et al. Chin J Cancer. 2015 Jan;34(1):4-16. PMC4302085, F1
Candidate Homo sapiens genes, from OCR of the figure and alias matching: EGF, EGFR, IGF1R, PDK1, PTEN, MTOR, MDM2, RHEB, CCND1, RICTOR
Candidate Mus musculus genes, from OCR of the figure and alias matching: Egf, Egfr, ras, Pdk1, Pten, Mtor, Mdm2, Rheb, Ccnd1, Rictor

Caption: PI3K/Akt/mTOR pathway is a central regulator of metabolism, survival, and proliferation in normal tissues and in cancers. Second only to the p53 pathway, this pathway is the one most frequently dysregulated in cancers. In addition to extrinsic activation from upstream growth factor receptors or via crosstalk from RAS, the pathway can be intrinsically and constitutively up-regulated due to activating mutations or amplifications in the positive effectors of the pathway (e.g., PIK3CA/PI3Kp110, Akt, and mTORC1) or via inactivating mutations or the loss of negative regulators of the pathway (e.g., PTEN, PIK3R1, TSC, and LKB1). In the setting of selective mTORC1 inhibition, mTORC2 activates Akt via Ser473 phosphorylation. PI3K, phosphatidylinositol 3 kinase; mTOR, mammalian target of rapamycin; PIK3CA/PI3Kp110, phosphatidylinositol-4,5-biphosphate 3-kinase, catalytic subunit alpha; mTORC1, mTOR complex-1; PTEN, phosphatase and tensin homolog; TSC, tuberous sclerosis complex; LKB1, liver kidney kinase B1; EGF, epidermal growth factor; IGF-1R, insulin growth factor 1 receptor; HER, v-erbB2 avian eryhtorblastic leukemia viral oncogene homolog 2; EGFR, epidermal growth factor receptor; PIP2, phosphatidylinositol 4,5-bisphosphate; PDK1, pyruvate dehydrogenase kinase 1; MDM2, mouse double minute 2 homolog; NF-κB, nuclear factor-κB; CREB, cAMP response element-binding protein; GSK3, glycogen synthase kinase 3; 4EBP1, 4E binding protein 1.
